Candidate Homo sapiens genes, from OCR of the figure and alias matching: AANAT, COMT, ASMT
Candidate Mus musculus genes, from OCR of the figure and alias matching: oh, Aanat, Comt, Asmt

Caption: The melatonin biosynthetic pathway in mitochondria (orange broken arrows) and in chloroplasts (solid green arrows). In plants both pathways are probably present: when the main chloroplast pathway is interrupted (like in Sekiguchi mutant rice) the mitochondrial pathway takes over to compensate for the lack [,]. TDC: L-tryptophan decarboxylase; TPH: tryptophan hydroxylase; T5H: tryptamine 5-hydroxylase; SNATs: serotonin N-acetyltransferase; ASMTs: acetylserotonin O-methyltransferase; COMT: caffeic acid 3-O-methyltransferase.
Paper: Melatonin and Phytomelatonin: Chemistry, Biosynthesis, Metabolism, Distribution and Bioactivity in Plants and Animals—An Overview. Giuseppe Mannino, et al. Int J Mol Sci. 2021 Sep;22(18):9996. PMC8469784, F8
Pathway figure: Melatonin and Phytomelatonin: Chemistry, Biosynthesis, Metabolism, Distribution and Bioactivity in Plants and Animals—An Overview
